Pathway: malonyl-CoA biosynthesis
Organism: Cupriavidus necator (strain ATCC 17699 / DSM 428 / KCTC 22496 / NCIMB 10442 / H16 / Stanier 337) (Ralstonia eutropha)

Class: Lipid metabolism

Sub-pathway: malonyl-CoA from acetyl-CoA
Step 1 of 1: Acetyl-coenzyme A carboxylase carboxyl transferase subunit alpha, gene accA (H16_A1223), UniProt Q0KCA7, EC 2.1.3.15
  N(6)-carboxybiotinyl-L-lysyl-[protein] + acetyl-CoA = N(6)-biotinyl-L-lysyl-[protein] + malonyl-CoA [RHEA:54728]
  Location: Cytoplasm
  Evidence for the pathway: by sequence model
